Reaction: succinate + plastoquinone-9 = plastoquinol-9 + fumarate
Mass and charge balanced.
Compounds:
- succinate (MNXM25; chebi:30031), C4H4O4, charge -2, SMILES O=C([O-])CCC(=O)[O-]
- plastoquinone-9 (MNXM732531; chebi:28377), C53H80O2, charge 0, SMILES CC(C)=CCC/C(C)=C/CC/C(C)=C/CC/C(C)=C/CC/C(C)=C/CC/C(C)=C/CC/C(C)=C/CC/C(C)=C/CC/C(C)=C/CC1=CC(=O)C(C)=C(C)C1=O
- plastoquinol-9 (MNXM6387; chebi:28026), C53H82O2, charge 0, SMILES CC(C)=CCC/C(C)=C/CC/C(C)=C/CC/C(C)=C/CC/C(C)=C/CC/C(C)=C/CC/C(C)=C/CC/C(C)=C/CC/C(C)=C/CC1=C(O)C(C)=C(C)C(O)=C1
- fumarate (MNXM737340; chebi:29806), C4H2O4, charge -2, SMILES O=C([O-])/C=C/C(=O)[O-]

The same reaction in each source database:
- MetaCyc: succinate + a plastoquinone => fumarate + a plastoquinol

Names: succinate dehydrogenase
EC numbers: 1.3.5.1 (succinate dehydrogenase)
Source identifiers: MetaCyc RXN-24067
MetaNetX MNXR200519
